FABRO_EARLY_INTERACTION-WITH-G.CICHORACEARUM_UP
Arabidopsis thaliana, PlantGSEA

Induced regulated during the early interaction with G. cichoracearum (Table III PubmedID:18218973)

Compatibility between plants and obligate biotrophic fungi requires fungal mechanisms for efficiently obtaining nutrients and counteracting plant defenses under conditions that are expected to induce changes in the host transcriptome. A key step in the proliferation of biotrophic fungi is haustorium differentiation. Here we analyzed global gene expression patterns in Arabidopsis thaliana leaves during the formation of haustoria by Golovinomyces cichoracearum. at this time, the endogenous levels of salicylic acid (SA) and jasmonic acid (JA) were found to be enhanced. The responses of wild-type, npr1-1, and jar1-1 plants were used to categorize the sensitivity of gene expression changes to NPR1 and JAR1, which are components of the SA and JA signaling pathways, respectively. We found that the infection process was the major source of variation, with 70 genes identified as having similarly altered expression patterns regardless of plant genotype. In addition, principal component analysis (PCA) identified genes responding both to infection and to lack of functional JAR1 (17 genes) or NPR1 (18 genes), indicating that the JA and SA signaling pathways function as secondary sources of variation. Participation of these genes in the SA or JA pathways had not been described previously. We found that some of these genes may be sensitive to the balance between the SA and JA pathways, representing novel markers for the eluciDation of cross-talk points between these signaling cascades. Conserved putative regulatory motifs were found in the promoter regions of each subset of genes. Collectively, our results indicate that gene expression changes in response to infection by obligate biotrophic fungi may support fungal nutrition by promoting alterations in host metabolism. In addition, these studies provide novel markers for the characterization of defense pathways and susceptibility features under this infection condition

Authors: Liming Lai and Xijin Ge
Collection: Literature

Genes (37):
ABA1 AT1G11200 AT1G18460 AT1G23880 AT1G73480 AT3G54500 AT4G01880 AT4G11970 AT4G22720 AT4G29950 AT4G33120 AT5G19190 AT5G25520 AT5G44580 CH1 CIPK1 CIPK20 CRD1 CYP710A1 G6PD6 GPX1 GRF9 ING2 LHB1B1 LHCB2.2
LHCB4.2 MSRB9 PIL6 PIP2A RPT2 SYP122 TPR4 TPS8 TYRDC UGT87A2 UGT88A1 VTC4
